Traf3: innate immunity interactions
Curated in InnateDB. Organism: Mus musculus.

CD40 interacts with Traf3 (physical association). coimmunoprecipitation, mature B cell, B-lymphoma cell line, PMID 19667091; affinity chromatography technology, PMID 23334419; anti bait coimmunoprecipitation, PMID 23334419
Cblb physically interacts with Traf3 (physical interaction). coimmunoprecipitation, B cell, spleen, PMID 17878343
Complex of 10 interactors (physical association). anti bait coimmunoprecipitation, macrophage, bone marrow, PMID 19898473
Complex of 3 interactors (physical association). anti bait coimmunoprecipitation, macrophage, ascites, PMID 19898473
Complex of 3 interactors (physical association). anti bait coimmunoprecipitation, macrophage, bone marrow, PMID 26474655
Complex of 3 interactors (physical association). anti tag coimmunoprecipitation, fibroblast, PMID 18997794
Complex of 3 interactors (physical association). coimmunoprecipitation, fibroblast, embryonic fibroblast cell line, PMID 18997794
Complex of 4 interactors (physical association). anti bait coimmunoprecipitation, B cell, B-lymphoma cell line, PMID 20614026
Complex of 4 interactors (physical association). anti tag coimmunoprecipitation, epithelial cell, embryonic kidney cell line, PMID 18997794
Complex of 6 interactors (physical association). coimmunoprecipitation, B cell, splenocyte, PMID 18635759
Complex of 7 interactors (physical association). anti bait coimmunoprecipitation, macrophage, ascites, PMID 19898473
Complex of 8 interactors (physical association). coimmunoprecipitation, B cell, splenocyte, PMID 18635759
Csnk1e interacts with Traf3 (physical association). anti bait coimmunoprecipitation, macrophage, peritoneal macrophage, PMID 26928339
Dok3 interacts with Traf3 (physical association). coimmunoprecipitation, macrophage, bone marrow, PMID 24929003
Nlrx1 interacts with Traf3 (physical association). anti bait coimmunoprecipitation, macrophage, bone marrow, PMID 21703540
TNFRSF13C interacts with Traf3 (physical association). pull down, embryonic kidney cell line, PMID 15585864
Traf3 interacts with Csf1r (physical association). coimmunoprecipitation, bone marrow, PMID 24656046
Traf3 interacts with Mavs (physical association). anti bait coimmunoprecipitation, PMID 16858409; pull down, PMID 16858409; pull down, epithelial cell, embryonic kidney cell line, PMID 23150880
Traf3 interacts with Rnf41 (physical association). coimmunoprecipitation, peritoneal macrophage, peritoneum, PMID 19483718; affinity chromatography technology, PMID 19483718
Traf3 interacts with Tbk1 (physical association). anti bait coimmunoprecipitation, macrophage, ascites, PMID 17823124; coimmunoprecipitation, macrophage, bone marrow, PMID 20100929
Traf3 interacts with Trafd1 (physical association). anti tag coimmunoprecipitation, epithelial cell, kidney cell line, PMID 18849341
Traf3 interacts with Usp25 (physical association). anti bait coimmunoprecipitation, fibroblast, embryonic fibroblast cell line, PMID 26305951
Traf3 physically interacts with Cd40 (physical interaction). gst pull down, fibroblast, PMID 8608943; gst pull down, kidney cell line, PMID 9990039
Traf3 physically interacts with Mavs (physical interaction). x-ray crystallography, PMID 23150880
Traf3 physically interacts with Myd88 (physical interaction). coimmunoprecipitation, macrophage, ascites, PMID 16306937; pull down, PMID 19898473
Traf3 physically interacts with Tank (physical interaction). anti tag coimmunoprecipitation, kidney cell line, PMID 8608943; coimmunoprecipitation, embryonic fibroblast cell line, PMID 17327220
Traf3 physically interacts with Tbk1 (physical interaction; Tbk1 as enzyme). coimmunoprecipitation, macrophage, ascites, PMID 17327220
Traf3 physically interacts with Ticam1 (physical interaction). coimmunoprecipitation, macrophage, ascites, PMID 16306937; coimmunoprecipitation, macrophage, ascites, PMID 17327220; pull down, PMID 19898473
Traf3 physically interacts with Traf3ip3 (physical interaction). coimmunoprecipitation, kidney cell line, PMID 14572659